Equation: 4-hydroxy-3-(all-trans-heptaprenyl)benzoate + H(+) = 2-all-trans-heptaprenylphenol + CO2
Participants:
- 4-hydroxy-3-(all-trans-heptaprenyl)benzoate [4-hydroxy-3-all-trans-heptaprenylbenzoate]: CHEBI:84496; formula C42H61O3, charge -1; SMILES CC(C)=CCC/C(C)=C/CC/C(C)=C/CC/C(C)=C/CC/C(C)=C/CC/C(C)=C/CC/C(C)=C/Cc1cc(C(=O)[O-])ccc1O
- H(+) [hydron]: CHEBI:15378; formula H, charge 1; SMILES [H+]
- 2-all-trans-heptaprenylphenol: CHEBI:84509; formula C41H62O, charge 0; SMILES CC(C)=CCC/C(C)=C/CC/C(C)=C/CC/C(C)=C/CC/C(C)=C/CC/C(C)=C/CC/C(C)=C/Cc1ccccc1O
- CO2 [carbon dioxide]: CHEBI:16526; formula CO2, charge 0; SMILES O=C=O
Reaction SMILES (left to right): CC(C)=CCC/C(C)=C/CC/C(C)=C/CC/C(C)=C/CC/C(C)=C/CC/C(C)=C/CC/C(C)=C/CC1=CC(C(=O)[O-])=CC=C1O.[H+]>>CC(C)=CCC/C(C)=C/CC/C(C)=C/CC/C(C)=C/CC/C(C)=C/CC/C(C)=C/CC/C(C)=C/CC1=CC=CC=C1O.O=C=O
Status: approved, chemically balanced.
Specific form of: a 4-hydroxy-3-(all-trans-polyprenyl)benzoate + H(+) = a 2-(all-trans-polyprenyl)phenol + CO2 (RHEA:41680)

Enzyme classification: EC 4.1.1.98, 4-hydroxy-3-polyprenylbenzoate decarboxylase
Gene Ontology function: GO:0008694 4-hydroxy-3-polyprenylbenzoate decarboxylase activity
Cross-references: MetaCyc RXN-9223
Rhea entry RHEA:44572.
